Cortisone reductase deficiency
KEGG disease H01111
Category: Endocrine and metabolic disease

Cortisone reductase deficiency (CORTRD) is a rare abnormality of cortisone metabolism. There are close phenotypic similarities between cortisone reductase deficiency (CRD) and polycystic ovary syndrome (PCOS). PCOS is a common endocrine disorder characterized by hirsutism, menstrual irregularity, anovulatory infertility, obesity, insulin resistance and hyperandrogenism. 11beta-HSD1 is a dimeric enzyme that catalyzes the reduction of cortisone to cortisol within the endoplasmic reticulum. And loss of its activity results in CRD. Mutations in H6PD, which encodes an enzyme supplying cofactor for the reaction, also have been identified as the cause of CRD.

Genes:
  (CORTRD1) H6PD (hexose-6-phosphate dehydrogenase/glucose 1-dehydrogenase)
  (CORTRD2) HSD11B1 (hydroxysteroid 11-beta dehydrogenase 1)

Pathways:
  Steroid hormone biosynthesis (hsa00140)

Networks:
  Steroid hormone biosynthesis (nt06019)

Classification:
  Human diseases in ICD-11 classification > 05 Endocrine, nutritional or metabolic diseases > Endocrine diseases > Disorders of the adrenal glands or adrenal hormone system > 5A71  Adrenogenital disorders
  Pathway-based classification of diseases > Lipid/glycolipid metabolism > nt06019  Steroid hormone biosynthesis

Cross-references:
  ICD-11: 5A71.Y
  MeSH: C536447
  OMIM: 604931 614662

References:
  Lawson AJ et al. Cortisone-reductase deficiency associated with heterozygous mutations in 11beta-hydroxysteroid dehydrogenase type 1. Proc Natl Acad Sci U S A 108:4111-6 (2011) PMID:21325058 [HSD11B1]
  Draper N et al. Mutations in the genes encoding 11beta-hydroxysteroid dehydrogenase type 1 and hexose-6-phosphate dehydrogenase interact to cause cortisone reductase deficiency. Nat Genet 34:434-9 (2003) PMID:12858176 [H6PD, HSD11B1]
  Draper N et al. Variants implicated in cortisone reductase deficiency do not contribute to susceptibility to common forms of polycystic ovary syndrome. Clin Endocrinol (Oxf) 65:64-70 (2006) doi:10.1111/j.1365-2265.2006.02547.x
